iDPM21RW: Model of Dolosigranulum pigrum 83VPs KB5 (BioModels MODEL2012220003): Cysteine and methionine metabolism - Dolosigranulum pigrum
Organism: Dolosigranulum pigrum
20 reactions and 14 genes.

- S-Adenosyl-L-homocysteine + H2O → Adenine + S-Ribosyl-L-homocysteine in the cytosol. S-adenosylhomocysteine nucleosidase (EC 3.2.2.9), encoded by WP_143333536.1.
- S-Ribosyl-L-homocysteine → 4,5-dihydroxy-2,3-pentanedione + L-Homocysteine in the cytosol. S-ribosylhomocysteine cleavage enzyme (EC 4.4.1.21), encoded by WP_112787685.1 or WP_016648167.1.
- 5-Methyltetrahydrofolate + L-Homocysteine → H+ + L-Methionine + 5,6,7,8-Tetrahydrofolate in the cytosol. Methionine synthase (EC 2.1.1.13), encoded by WP_143333157.1.
- ATP + H2O + L-Methionine → S-Adenosyl-L-methionine + Phosphate + Diphosphate in the cytosol. Methionine adenosyltransferase (EC 2.5.1.6), encoded by WP_143333267.1.
- S-Adenosyl-L-methionine + H+ → S-Adenosylmethioninamine + CO2 in the cytosol. Adenosylmethionine decarboxylase (EC 4.1.1.50), no gene assigned.
- S-Adenosylmethioninamine + Putrescine → 5-Methylthioadenosine + H+ + Spermidine in the cytosol. Spermidine synthase (EC 2.5.1.16), no gene assigned.
- 5-Methylthioadenosine + H2O → 5-Methylthio-D-ribose + Adenine in the cytosol. Methylthioadenosine nucleosidase (EC 3.2.2.16, 3.2.2.9), encoded by WP_143333536.1.
- 5-Methylthio-D-ribose + ATP → ADP + H+ + 5-Methylthio-5-deoxy-D-ribose 1-phosphate in the cytosol. 5-methylthioribose kinase (EC 2.7.1.100), no gene assigned.
- 5-Methylthio-5-deoxy-D-ribose 1-phosphate ⇌ 5-Methylthio-5-deoxy-D-ribulose 1-phosphate in the cytosol. 5-methylthioribose-1-phosphate isomerase (EC 5.3.1.23), no gene assigned.
- 5-Methylthio-5-deoxy-D-ribulose 1-phosphate → H2O + 2,3-diketo-5-methylthio-1-phosphopentane in the cytosol. 5-Methylthio-5-deoxy-D-ribulose 1-phosphate dehydratase (EC 4.2.1.109), no gene assigned.
- 5-Methyltetrahydrofolate + L-Homocysteine → L-Methionine + 5,6,7,8-Tetrahydrofolate in the cytosol. Methionine synthase (EC 2.1.1.13), encoded by WP_143333157.1.
- Acetyl-CoA + L-Homoserine ⇌ CoA + O Acetyl L homoserine in the cytosol. Homoserine O trans acetylase (EC 2.3.1.31), encoded by WP_112789263.1 or WP_143333006.1.
- Hydrogen sulfide + O Acetyl L homoserine → Acetate + H+ + L-Homocysteine in the cytosol. O acetylhomoserine  thiol  lyase (EC 2.5.1.49), encoded by WP_112789263.1.
- L-Homoserine + Succinyl-CoA → CoA + O-Succinyl-L-homoserine in the cytosol. Homoserine O-succinyltransferase (EC 2.3.1.46), encoded by WP_143333006.1.
- L-Methionine Sulfoxide + Reduced thioredoxin → H2O + L-Methionine + Oxidized thioredoxin in the cytosol. L-methionine-S-oxide reductase (EC 1.8.4.13, 1.8.4.11, 1.8.4.14), encoded by WP_004635878.1 or WP_040377069.1 or WP_077862175.1.
- L-methionine-R-sulfoxide + Reduced thioredoxin → H2O + L-Methionine + Oxidized thioredoxin in the cytosol. L-methionine-R-sulfoxide reductase (EC 1.8.4.13, 1.8.4.11, 1.8.4.14), encoded by WP_004635878.1 or WP_040377069.1 or WP_077862175.1.
- Reduced thioredoxin + L Methionine S oxide → H2O + L-Methionine + Oxidized thioredoxin in the cytosol. L methionine S oxide reductase  trdrd (EC 1.8.4.13, 1.8.4.11, 1.8.4.14), encoded by WP_111949836.1.
- Acetyl-CoA + L-Serine ⇌ O-Acetyl-L-serine + CoA in the cytosol. Serine O-acetyltransferase (EC 2.3.1.30), encoded by WP_077862601.1.
- O-Acetyl-L-serine + Thiosulfate → Acetate + S-Sulfo-L-cysteine in the cytosol. O-acetyl-L-serine sulfhydrylase (EC 2.5.1.47), encoded by WP_143333138.1.
- L-Glutamate + 2-keto-4-methylthiobutyrate → 2-Oxoglutarate + L-Methionine in the cytosol. 2-keto-4-methylthiobutyrate transamination (EC 2.6.1.57, 2.6.1.5), encoded by WP_111949636.1.